Pathway figure: Clinical Utility of the Sivelestat for the Treatment of ALI/ARDS: Moving on in the Controversy?
Paper: Clinical Utility of the Sivelestat for the Treatment of ALI/ARDS: Moving on in the Controversy?. Qiongli Ding, et al. Intensive Care Res. 2023;3(1):12-17. PMC9412801, F2
Text mining of the figure suggests these Homo sapiens genes: TLR1, TLR2, MYD88, TRAF6, CD14, ELK1, TLR4, PDK1

Caption: Effect of sivelestat on acute kidney injury in septic rats. Sivelestat might ameliorate acute kidney injury in septic rats by inhibiting PI3K/AKT signaling pathway
